A compound

[Properties]
Sequence: Phe Thr Leu Ser Leu Asp Val Pro Thr Asn Ile Met Asn Leu Leu Phe Asn Ile Ala Lys Ala Lys Asn Leu Arg Ala Gln Ala Ala Ala Asn Ala His Leu Met Ala Gln Ile-NH2
Type: Peptide
Organism: Homo sapiens

[Classification]
Bioactive peptides > Hypothalamic hormones > Corticotropin-releasing hormone

This compound is Urocortin III.
KEGG compound C16082

[Cross-references]
PubChem: 47205392
ChEBI: 80297
NIKKAJI: J2.797.640I
